# LCE3E
Organism: Homo sapiens
Identifier: Q5T5B0
Protein name: Late cornified envelope protein 3E

Regulation collected from pathway and interaction resources:
Binding partners, no direction known: ADAMTSL4 [HuRI, IntAct; PMID 25416956, 32296183]; KRTAP10-5 [HuRI, IntAct; PMID 25416956, 32296183]; KRTAP10-7 [HuRI, IntAct; PMID 25416956, 32296183]; KRTAP10-8 [HuRI, IntAct; PMID 25416956, 32296183]; KRTAP10-9 [HuRI, IntAct; PMID 25416956, 32296183]; KRTAP4-12 [HuRI, IntAct; PMID 25416956, 32296183]; KRTAP4-2 [HuRI, IntAct; PMID 25416956, 32296183]; KRTAP5-9 [HuRI, IntAct; PMID 25416956, 32296183]; KRTAP9-2 [HuRI, IntAct; PMID 25416956, 32296183]; MDFI [HuRI, IntAct; PMID 25416956, 32296183]; NOTCH2NLA [HuRI, IntAct; PMID 25416956, 31515488]; RGS20 [HuRI, IntAct; PMID 25416956, 32296183]

Intercellular roles and location: intracellular